MNXR196885: reaction in the MetaNetX namespace

Reaction: ochrindole D + diphosphate + a reduced two electron carrier + H2O = dimethylallyl diphosphate + hydrodidemethylasterriquinone D + Acceptor
Not balanced or not checked.
EC numbers: 2.5.1

The same reaction in each source database:
- MetaCyc RXN-15622: hydrodidemethylasterriquinone D + prenyl diphosphate + 2 H+ + an oxidized electron carrier => ochrindole D + diphosphate + H2O + a reduced two electron carrier
